Rtn4 (MGI:MGI:1915835)
GO-CAM causal activity model. Organism: Mus musculus.

Annotated activities:
- Rtn4 acts causally upstream of or within positive regulation of collateral sprouting of injured axon [mutant phenotype: PMID 12718855]
- Rtn4 acts causally upstream of or within regulation of cell migration [sequence orthology: GO_REF:0000008]
- Q8K3G7 acts causally upstream of or within angiogenesis [mutant phenotype: PMID 15034570]
- Rtn4 acts causally upstream of or within negative regulation of dendrite extension [mutant phenotype: PMID 12718855]
- Rtn4 acts causally upstream of or within cardiac epithelial to mesenchymal transition [mutant phenotype: PMID 19156209]
- Rtn4 acts causally upstream of or within negative regulation of formation of growth cone in injured axon [mutant phenotype: PMID 12718855]
- Rtn4 acts causally upstream of or within blastocyst formation [mutant phenotype: PMID 27869233]
- Rtn4 acts causally upstream of or within nervous system development [direct assay: PMID 12225863]
- Rtn4 has protein binding; input Rnf41 [physical interaction: PMID 18986647]
- Rtn4 has protein binding; input Rtn4r [physical interaction: PMID 11201742]
Other statements:
- Rtn4 (located in axon (part of optic cup)) [direct assay: PMID 26718118]
- Rtn4 (located in axon (part of retina; part of retinal ganglion cell)) [direct assay: PMID 26718118]
- Rtn4 (located in cell projection (part of hippocampus; part of oligodendrocyte)) [direct assay: PMID 15121177]
- Rtn4 (located in cell projection (part of oligodendrocyte; part of white matter)) [direct assay: PMID 15121177]
- Rtn4 (located in dendritic growth cone) [direct assay: PMID 26718118]
- Rtn4 (located in endoplasmic reticulum) [direct assay: PMID 12225863]
- Rtn4 (located in neuronal cell body (part of oligodendrocyte; part of hippocampus)) [direct assay: PMID 15121177]
- Rtn4 (located in neuronal cell body (part of white matter; part of oligodendrocyte)) [direct assay: PMID 15121177]
- Rtn4 (located in postsynaptic density) [direct assay: PMID 17114649]